A drug

Properties
* Component: Gypsum, Bupleurum root, Pinellia tuber, Scutellaria root, Platycodon root, Jujube, Ginseng, Glycyrrhiza, Ginger

Efficacy
* Analgesic, Anti-inflammatory

This drug is Shosaikotokakikyosekko.
KEGG drug D06986

Classification
* Therapeutic category of drugs in Japan > 5  Crude drugs and Chinese medicine formulations > 52  Traditional Chinese medicines > 520  Traditional Chinese medicines > 5200  Traditional Chinese medicines
* Risk category of Japanese OTC drugs > Second-class OTC drugs > TCM formulas > Shosaikotokakikyosekko
* Traditional Chinese Medicine in Japan > Formulas > Formulas for clearing heat > Formulas for clearing heat
* Traditional Chinese Medicine in Japan > Formulas > Formulas for pus discharge > Formulas for pus discharge
* Traditional Chinese Medicine in Japan > Formulas > Other formulas > Formulas for treating throat pains

Comment
* Therapeutic category: 5200
* Product: D06986<JP>

Cross-references
* PubChem: 51091328
